Pathway: UMP biosynthesis via salvage pathway
Organism: Campylobacter jejuni subsp. jejuni serotype O:2 (strain ATCC 700819 / NCTC 11168)

Class: Pyrimidine metabolism

Sub-pathway: UMP from uracil
Step 1 of 1: Uracil phosphoribosyltransferase, gene upp (Cj1286c), UniProt Q9PN13, EC 2.4.2.9
  UMP + diphosphate = 5-phospho-alpha-D-ribose 1-diphosphate + uracil [RHEA:13017]
  Cofactors: Mg(2+)
  Regulation: Allosterically activated by GTP.
  Function: Catalyzes the conversion of uracil and 5-phospho-alpha-D-ribose 1-diphosphate (PRPP) to UMP and diphosphate.
  Evidence for the pathway: by sequence model
